AICA-Ribosiduria (SMP0000168, PW000082)

Organism: Homo sapiens
Category: Metabolite Pathway / Disease

Reactions
1. Adenosine monophosphate + Adenosine triphosphate => 2 Adenosine diphosphate; catalyst: Adenylate kinase isoenzyme 1 (AK1); in Cytoplasm
2. Adenosine triphosphate + Guanosine diphosphate <=> Adenosine diphosphate + Guanosine triphosphate; catalyst: Nucleoside diphosphate kinase 6 (NME6); EC 2.7.4.6; in Cytoplasm
3. Guanosine triphosphate + Water => Guanosine diphosphate + Phosphate; catalyst: Ectonucleoside triphosphate diphosphohydrolase 8 (ENTPD8); EC 3.6.1.5; in Cell Membrane
4. Water + Diguanosine tetraphosphate => Guanosine monophosphate + Guanosine triphosphate; catalyst: Bis(5'-nucleosyl)-tetraphosphatase [asymmetrical] (NUDT2); EC 3.6.1.17; in Cytoplasm
5. Guanosine monophosphate + Adenosine triphosphate <=> Adenosine diphosphate + Guanosine diphosphate; catalyst: Guanylate kinase (GUK1); EC 2.7.4.8; in Cytoplasm
6. Guanosine monophosphate + Pyrophosphate <=> Phosphoribosyl pyrophosphate + Guanine; catalyst: Hypoxanthine-guanine phosphoribosyltransferase (HPRT1), Adenine phosphoribosyltransferase (APRT); EC 2.4.2.7; in Cytoplasm
7. Water + Guanine => Ammonia + Xanthine; catalyst: Guanine deaminase (GDA); EC 3.5.4.3; in Cytoplasm
8. Xanthine + Water + NAD => NADH + Uric acid; catalyst: Xanthine dehydrogenase/oxidase (XDH); in Peroxisome
9. Guanosine monophosphate + Water => Guanosine + Phosphoric acid; catalyst: Cytosolic purine 5'-nucleotidase (NT5C2); EC 3.1.3.5; in Cytoplasm
10. Guanosine + Phosphate <=> Ribose 1-phosphate + Guanine; catalyst: Purine nucleoside phosphorylase (PNP); EC 2.4.2.1; in Cytoplasm
11. Adenosine triphosphate + Water => Adenosine diphosphate + Phosphoric acid; catalyst: ATPase family AAA domain-containing protein 1 (ATAD1); EC 3.6.1.3; in Peroxisome
12. Water + Guanosine diphosphate => Phosphate + Guanosine monophosphate; catalyst: Ectonucleoside triphosphate diphosphohydrolase 5 (ENTPD5); in Endoplasmic Reticulum Membrane
13. Adenosine triphosphate => cAMP + Pyrophosphate; catalyst: Adenylate cyclase type 2 (ADCY2); EC 4.6.1.1; in Cytoplasm
14. Water + cAMP => Adenosine monophosphate; catalyst: cAMP-specific 3',5'-cyclic phosphodiesterase 4D (PDE4D); EC 3.1.4.53; in Cytoplasm
15. Adenosine monophosphate + Water <=> Inosinic acid + Ammonia; catalyst: AMP deaminase 1 (AMPD1); EC 3.5.4.6; in Cytoplasm
16. L-Aspartic acid + Inosinic acid + Guanosine triphosphate <=> Adenylsuccinic acid + Phosphate + Guanosine diphosphate; catalyst: Adenylosuccinate synthetase isozyme 2 (ADSS2); EC 6.3.4.4; in Cytoplasm
17. Adenylsuccinic acid <=> Fumaric acid + Adenosine monophosphate; catalyst: Adenylosuccinate lyase (ADSL); EC 4.3.2.2; in Cytoplasm
18. Inosinic acid + Water + NAD => NADH + Xanthylic acid; catalyst: Inosine-5'-monophosphate dehydrogenase 1 (IMPDH1); EC 1.1.1.205; in Cytoplasm
19. Xanthylic acid + Pyrophosphate <=> Phosphoribosyl pyrophosphate + Xanthine; catalyst: Hypoxanthine-guanine phosphoribosyltransferase (HPRT1); EC 2.4.2.8; in Cytoplasm
20. Adenosine triphosphate + Ammonia + Xanthylic acid => Adenosine monophosphate + Guanosine monophosphate + Pyrophosphate; catalyst: GMP synthase [glutamine-hydrolyzing] (GMPS); EC 6.3.5.2; in Cytoplasm
21. Water + Xanthylic acid => Xanthosine + Phosphate; catalyst: Cytosolic purine 5'-nucleotidase (NT5C2); EC 3.1.3.5; in Cytoplasm
22. Xanthosine + Phosphate <=> Ribose 1-phosphate + Xanthine; catalyst: Purine nucleoside phosphorylase (PNP); EC 2.4.2.1; in Cytoplasm
23. Inosinic acid + Pyrophosphate <=> Hypoxanthine + Phosphoribosyl pyrophosphate; catalyst: Hypoxanthine-guanine phosphoribosyltransferase (HPRT1); EC 2.4.2.8; in Cytoplasm
24. Hypoxanthine + Oxygen + Water => Xanthine + Hydrogen peroxide; catalyst: Xanthine dehydrogenase/oxidase (XDH); in Peroxisome
25. Inosinic acid + Ammonia + NADP <=> Guanosine monophosphate + NADPH; catalyst: GMP reductase 1 (GMPR); EC 1.7.1.7; in Cytoplasm
26. Inosinic acid + Water => Inosine + Phosphate; catalyst: Cytosolic purine 5'-nucleotidase (NT5C2); EC 3.1.3.5; in Cytoplasm
27. Inosine + Phosphate <=> Ribose 1-phosphate + Hypoxanthine; catalyst: Purine nucleoside phosphorylase (PNP); EC 2.4.2.1; in Cytoplasm
28. Inosinic acid + Water <=> Phosphoribosyl formamidocarboxamide; catalyst: Bifunctional purine biosynthesis protein PURH (ATIC); in Cytoplasm
29. Water + Guanosine triphosphate => Guanosine monophosphate + Pyrophosphate; catalyst: Inosine triphosphate pyrophosphatase (ITPA); EC 3.6.1.19; in Cytoplasm
30. Adenosine diphosphate ribose + Water => Adenosine monophosphate + D-Ribose 5-phosphate; catalyst: ADP-sugar pyrophosphatase (NUDT5); in Cytoplasm
31. Adenosine triphosphate + D-Ribose 5-phosphate <=> Adenosine monophosphate + Phosphoribosyl pyrophosphate; catalyst: Ribose-phosphate pyrophosphokinase 3 (PRPS1L1); EC 2.7.6.1; in Cytoplasm
32. Guanosine triphosphate => Guanosine 2',3'-cyclic phosphate + Pyrophosphate; catalyst: Guanylate cyclase (GUCY1B1, GUCY1A2); EC 4.6.1.2; in Cytoplasm
33. Water + Guanosine 2',3'-cyclic phosphate => Guanosine monophosphate; catalyst: cAMP and cAMP-inhibited cGMP 3',5'-cyclic phosphodiesterase 10A (PDE10A); in Cytoplasm
34. Deoxyadenosine monophosphate + Adenosine triphosphate <=> Adenosine diphosphate + dADP; catalyst: Adenylate kinase isoenzyme 1 (AK1); in Cytoplasm
35. dADP + Phosphate => Deoxyadenosine triphosphate + Water; catalyst: Ectonucleoside triphosphate diphosphohydrolase 5 (ENTPD5); in Endoplasmic Reticulum
36. Adenosine triphosphate + dADP <=> Deoxyadenosine triphosphate + Adenosine diphosphate; catalyst: Nucleoside diphosphate kinase 6 (NME6); EC 2.7.4.6; in Cytoplasm
37. dADP + Thioredoxin (TXN) + Water <=> Adenosine diphosphate + Thioredoxin (TXN); catalyst: Ribonucleoside-diphosphate reductase 1 (RRM1, RRM2); EC 1.17.4.1; in Cytosol
38. Adenosine monophosphate + Pyrophosphate <=> Phosphoribosyl pyrophosphate + Adenine; catalyst: Adenine phosphoribosyltransferase (APRT); EC 2.4.2.7; in Cytoplasm
39. Water + Adenosine => Inosine + Ammonia; catalyst: Adenosine deaminase (ADA); EC 3.5.4.4; in Cytoplasm
40. Deoxyadenosine monophosphate + Water <=> Deoxyadenosine + Phosphoric acid; catalyst: Cytosolic purine 5'-nucleotidase (NT5C2); EC 3.1.3.5; in Cytoplasm
41. Deoxyadenosine + Phosphate <=> Deoxyribose 1-phosphate + Adenine; catalyst: Purine nucleoside phosphorylase (PNP); EC 2.4.2.1; in Cytoplasm
42. Deoxyadenosine + Water <=> Deoxyinosine + Ammonia; catalyst: Adenosine deaminase (ADA); EC 3.5.4.4; in Cytoplasm
43. Deoxyinosine + Phosphate <=> Deoxyribose 1-phosphate + Hypoxanthine; catalyst: Purine nucleoside phosphorylase (PNP); EC 2.4.2.1; in Cytoplasm
44. L-Aspartic acid + 5-amino-1-(5-phospho-D-ribosyl)imidazole-4-carboxylate + Adenosine triphosphate <=> SAICAR + Adenosine diphosphate + Phosphoric acid; catalyst: Multifunctional protein ADE2 (PAICS); in Cytoplasm
45. SAICAR <=> Fumaric acid + AICAR; catalyst: Adenylosuccinate lyase (ADSL); EC 4.3.2.2; in Cytoplasm
46. AICAR + 10-Formyltetrahydrofolate <=> Tetrahydrofolic acid + Phosphoribosyl formamidocarboxamide; catalyst: Bifunctional purine biosynthesis protein PURH (ATIC); in Cytoplasm
47. AICAR + Pyrophosphate <=> 5-Aminoimidazole-4-carboxamide + Phosphoribosyl pyrophosphate; catalyst: Adenine phosphoribosyltransferase (APRT); EC 2.4.2.7; in Cytoplasm
48. 5-amino-1-(5-phospho-D-ribosyl)imidazole-4-carboxylate <=> 5-Aminoimidazole ribonucleotide + Carbon dioxide; catalyst: Multifunctional protein ADE2 (PAICS); in Cytoplasm
49. Glycine + 5-Phosphoribosylamine + Adenosine triphosphate => Adenosine diphosphate + Phosphate + Glycineamideribotide; catalyst: Trifunctional purine biosynthetic protein adenosine-3 (GART); in Cytoplasm
50. 10-Formyltetrahydrofolate + Glycineamideribotide => 5'-Phosphoribosyl-N-formylglycinamide + Tetrahydrofolic acid; catalyst: Trifunctional purine biosynthetic protein adenosine-3 (GART); in Cytoplasm
51. Water + Adenosine diphosphate <=> Adenosine monophosphate + Phosphoric acid; catalyst: Ectonucleoside triphosphate diphosphohydrolase 5 (ENTPD5); in Endoplasmic Reticulum Membrane
52. Adenosine + Phosphate <=> Ribose 1-phosphate + Adenine; catalyst: Purine nucleoside phosphorylase (PNP); EC 2.4.2.1; in Cytoplasm
53. Water + Adenosine triphosphate + 5'-Phosphoribosyl-N-formylglycinamide + L-Glutamine => L-Glutamic acid + Adenosine diphosphate + Phosphoric acid + Phosphoribosylformylglycineamidine; catalyst: Phosphoribosylformylglycinamidine synthase (PFAS); EC 6.3.5.3; in Cytoplasm
54. 5-Phosphoribosylamine + L-Glutamic acid + Pyrophosphate <=> Water + Phosphoribosyl pyrophosphate + L-Glutamine; catalyst: Amidophosphoribosyltransferase (PPAT); EC 2.4.2.14; in Cytoplasm
55. Adenosine triphosphate + Phosphoribosylformylglycineamidine => Phosphate + Adenosine diphosphate + 5-Aminoimidazole ribonucleotide; catalyst: Trifunctional purine biosynthetic protein adenosine-3 (GART); in Cytosol
56. dGDP + Thioredoxin (TXN) + Water <=> Guanosine diphosphate + Thioredoxin (TXN); catalyst: Ribonucleoside-diphosphate reductase 1 (RRM1, RRM2); EC 1.17.4.1; in Cytosol
57. 2'-Deoxyguanosine 5'-monophosphate + Adenosine triphosphate <=> Adenosine diphosphate + dGDP; catalyst: Guanylate kinase (GUK1); EC 2.7.4.8; in Cytoplasm
58. Adenosine triphosphate + dGDP => dGTP + Adenosine diphosphate; catalyst: Nucleoside diphosphate kinase 6 (NME6); EC 2.7.4.6; in Cytoplasm
59. Deoxyguanosine + Phosphate <=> Deoxyribose 1-phosphate + Guanine; catalyst: Purine nucleoside phosphorylase (PNP); EC 2.4.2.1; in Cytoplasm
60. Water + Inosine triphosphate => IDP + Phosphate; catalyst: Ectonucleoside triphosphate diphosphohydrolase 8 (ENTPD8); EC 3.6.1.5; in Cytoplasm
61. IDP + Adenosine triphosphate <=> Inosine triphosphate + Adenosine diphosphate; catalyst: Nucleoside diphosphate kinase 6 (NME6); EC 2.7.4.6; in Cytoplasm
62. Water + Inosine triphosphate => Inosinic acid + Pyrophosphate; catalyst: Inosine triphosphate pyrophosphatase (ITPA); EC 3.6.1.19; in Cytoplasm
63. IDP + Water => Inosinic acid + Phosphate; catalyst: Ectonucleoside triphosphate diphosphohydrolase 8 (ENTPD8); EC 3.6.1.5; in Cytoplasm
64. 2'-Deoxyguanosine 5'-monophosphate + Water <=> Deoxyguanosine + Phosphate; catalyst: Cytosolic purine 5'-nucleotidase (NT5C2); EC 3.1.3.5; in Cytoplasm
65. Adenosine triphosphate + Deoxyguanosine <=> Adenosine diphosphate + 2'-Deoxyguanosine 5'-monophosphate; catalyst: Deoxyguanosine kinase (DGUOK); EC 2.7.1.113; in Mitochondrion

Linked pathways
Pentose Phosphate Pathway (SMP0000031) via Phosphoribosyl pyrophosphate

Proteins
ATPase family AAA domain-containing protein 1 (ATAD1, Q8NBU5); Xanthine dehydrogenase/oxidase (XDH, P47989); Bis(5'-nucleosyl)-tetraphosphatase [asymmetrical] (NUDT2, P50583); Ribonucleoside-diphosphate reductase large subunit (RRM1, P23921); Ribonucleoside-diphosphate reductase subunit M2 (RRM2, P31350); Nucleoside diphosphate kinase 6 (NME6, O75414); ADP-sugar pyrophosphatase (NUDT5, Q9UKK9); Phosphoribosylformylglycinamidine synthase (PFAS, O15067); Adenylosuccinate lyase (ADSL, P30566); Amidophosphoribosyltransferase (PPAT, Q06203); Trifunctional purine biosynthetic protein adenosine-3 (GART, P22102); GMP synthase [glutamine-hydrolyzing] (GMPS, P49915); cAMP and cAMP-inhibited cGMP 3',5'-cyclic phosphodiesterase 10A (PDE10A, Q9Y233); Ribose-phosphate pyrophosphokinase 3 (PRPS1L1, P21108); Adenylate kinase isoenzyme 1 (AK1, P00568); Adenylosuccinate synthetase isozyme 2 (ADSS2, P30520); Inosine-5'-monophosphate dehydrogenase 1 (IMPDH1, P20839); Bifunctional purine biosynthesis protein PURH (ATIC, P31939); Ectonucleoside triphosphate diphosphohydrolase 5 (ENTPD5, O75356); Thioredoxin (TXN, P10599); Multifunctional protein ADE2 (PAICS, P22234); cAMP-specific 3',5'-cyclic phosphodiesterase 4D (PDE4D, Q08499); Guanylate cyclase soluble subunit alpha-2 (GUCY1A2, P33402); Guanylate cyclase soluble subunit beta-1 (GUCY1B1, Q02153); Purine nucleoside phosphorylase (PNP, P00491); Cytosolic purine 5'-nucleotidase (NT5C2, P49902); Adenine phosphoribosyltransferase (APRT, P07741); Inosine triphosphate pyrophosphatase (ITPA, Q9BY32); Hypoxanthine-guanine phosphoribosyltransferase (HPRT1, P00492); Adenosine deaminase (ADA, P00813); Adenylate cyclase type 2 (ADCY2, Q08462); AMP deaminase 1 (AMPD1, P23109); Guanylate kinase (GUK1, Q16774); GMP reductase 1 (GMPR, P36959); Guanine deaminase (GDA, Q9Y2T3); Deoxyguanosine kinase, mitochondrial (DGUOK, Q16854); Ectonucleoside triphosphate diphosphohydrolase 8 (ENTPD8, Q5MY95)

Metabolites
10-Formyltetrahydrofolate; 2'-Deoxyguanosine 5'-monophosphate; 5'-Phosphoribosyl-N-formylglycinamide; 5-Aminoimidazole ribonucleotide; 5-Aminoimidazole-4-carboxamide; 5-Phosphoribosylamine; 5-amino-1-(5-phospho-D-ribosyl)imidazole-4-carboxylate; AICAR; Adenine; Adenosine; Adenosine diphosphate; Adenosine diphosphate ribose; Adenosine monophosphate; Adenosine triphosphate; Adenylsuccinic acid; Ammonia; Carbon dioxide; D-Ribose 5-phosphate; Deoxyadenosine; Deoxyadenosine monophosphate; Deoxyadenosine triphosphate; Deoxyguanosine; Deoxyinosine; Deoxyribose 1-phosphate; Diguanosine tetraphosphate; Fumaric acid; Glycine; Glycineamideribotide; Guanine; Guanosine; Guanosine 2',3'-cyclic phosphate; Guanosine diphosphate; Guanosine monophosphate; Guanosine triphosphate; Hydrogen peroxide; Hypoxanthine; IDP; Inosine; Inosine triphosphate; Inosinic acid; L-Aspartic acid; L-Glutamic acid; L-Glutamine; NAD; NADH; NADP; NADPH; Oxygen; Phosphate; Phosphoribosyl formamidocarboxamide; Phosphoribosyl pyrophosphate; Phosphoribosylformylglycineamidine; Phosphoric acid; Pyrophosphate; Ribose 1-phosphate; SAICAR; Tetrahydrofolic acid; Uric acid; Water; Xanthine; Xanthosine; Xanthylic acid; cAMP; dADP; dGDP; dGTP

Description
AICA-ribosiduria is a metabolic disease caused by a defect in final steps of purine de novo biosynthesis. This defect is caused by a mutation in the ATIC which codes for bifunctional purine biosynthesis protein PURH. A deficiency in this enzyme results in accumulation of 5-aminoimidazole-4-carboxamide in urine. Symptoms include mental retardation, epilepsy, dysmorphic features, and congenital blindness.

References
PMID 11323713, PMID 15114530, PMID 30441833, PMID 22531138, PMID 7487923, PMID 15164053, PMID 15489334, PMID 10453732